Candidate Homo sapiens genes, from OCR of the figure and alias matching: ROR2, LRP6, LRP5, DAAM2, DAAM1, APC, GSK3B, RHOA, CTNNB1

Caption: Overview of the different WNT signaling pathways. WNT ligands can activate the canonical or WNT/β-catenin signaling pathway (left) by binding to a receptor complex formed by low-density lipoprotein (LDL)-related receptor (LRP)5/6 and Frizzled (FZD). This activation results in the translocation of hypophosphorylated β-catenin to the nucleus. In the inactive state, β-catenin is degraded by the proteasome after phosphorylation by a glycogen synthase kinase 3β (GSK3β)-Axin-casein kinase 1 (CK1)–adenomatous polyposis coli (APC) complex and subsequent ubiquitination. The activation of the non-canonical WNT/planar cell polarity (PCP) pathway (middle) results in the activation of c-jun NH2-terminal kinase (JNK) via disheveled (DVL) and the Rac and Rho small GTPases. Activation of the non-canonical WNT/Ca2+pathway (right) by binding of WNT to an FZD receptor results in intracellular Ca2+ release which activates a number of calcium-sensitive enzymes [protein kinase C (PKC), calcineurin (CaN), calmodulin-dependent protein kinase II (CamKII)]. More downstream nuclear factor of activated T cells (NF-AT) is activated and translocates to the nucleus to induce the expression of target genes.
Paper: WNT Signaling and Bone: Lessons From Skeletal Dysplasias and Disorders. Yentl Huybrechts, et al. Front Endocrinol (Lausanne). 2020;11:165. PMC7160326, Figure 1
Pathway figure: Different WNT signaling pathways
